Organism: Homo sapiens
Source: HGNC, mainclass

Members (8):
1. GARIN1A, GARIN1B, GARIN2, GARIN3, GARIN4, GARIN5A, GARIN5B, GARIN6

Category: Golgi associated RAB2 interactor family